Reaction: octanoyl-CoA + Acceptor = Reduced acceptor + (2E)-octenoyl-CoA
Not balanced or not checked.
Compounds:
- octanoyl-CoA (MNXM1093479; chebi:57386), C29H46N7O17P3S, charge -4, SMILES CCCCCCCC(=O)SCCNC(=O)CCNC(=O)[C@H](O)C(C)(C)COP(=O)([O-])OP(=O)([O-])OC[C@H]1O[C@@H](N2C=NC3=C2N=CN=C3N)[C@H](O)[C@@H]1OP(=O)([O-])[O-]
- Acceptor (MNXM8975; keggC:C00028)
- Reduced acceptor (MNXM1102420; sabiorkM:3063)
- (2E)-octenoyl-CoA (MNXM1106007; chebi:62242), C29H44N7O17P3S, charge -4, SMILES CCCCC/C=C/C(=O)SCCNC(=O)CCNC(=O)[C@H](O)C(C)(C)COP(=O)([O-])OP(=O)([O-])OC[C@H]1O[C@@H](N2C=NC3=C2N=CN=C3N)[C@H](O)[C@@H]1OP(=O)([O-])[O-]

The same reaction in each source database:
- SABIO-RK: Octanoyl-CoA + Acceptor = trans-Oct-2-enoyl-CoA + Reduced acceptor

Names: short-chain acyl-CoA dehydrogenase; medium-chain acyl-CoA dehydrogenase; long-chain-acyl-CoA dehydrogenase
EC numbers: 1.3.8.1 (short-chain acyl-CoA dehydrogenase); 1.3.8.7 (medium-chain acyl-CoA dehydrogenase); 1.3.8.8 (long-chain-acyl-CoA dehydrogenase)
Source identifiers: SABIO-RK 6534
MetaNetX MNXR132781
